Reaction: H+ + NADPH + Daunorubicin <-> NADP+ + 13-Dihydrodaunorubicin (SABIO-RK)

Homo sapiens: carbonyl reductase (NADPH) (EC 1.1.1.184), CBR1 (P16152). Source: A functional genetic polymorphism on human carbonyl reductase 1 (CBR1 V88I) impacts on catalytic activity and NADPH binding affinity (PMID 17344335).
  - NADPH + H+ + Daunorubicin => 13-Dihydrodaunorubicin + NADP+; tissue liver; rate law Michaelis-Menten; recombinant; pH 7.4, 37 °C; Km(Daunorubicin) 0.000173 ± 2.6e-05 M, kcat 91 s^-1, Vmax 3.017e-06 ± 2.167e-07 mol s^-1 g^-1, Vmax/Km(Daunorubicin) 0.01733 l g^-1 s^-1, concentration(NADPH) 0.0002 M, concentration(Daunorubicin) 2e-05 to 0.00065 M
  - NADPH + Daunorubicin + H+ => NADP+ + 13-Dihydrodaunorubicin; tissue liver; rate law Michaelis-Menten; recombinant; pH 7.4, 37 °C; kcat 61 s^-1, Vmax/Km(Daunorubicin) 0.015 l g^-1 s^-1, Km(Daunorubicin) 0.00014 ± 2.3e-05 M, Vmax 2.017e-06 ± 2e-07 mol s^-1 g^-1, concentration(NADPH) 0.0002 M, concentration(Daunorubicin) 2e-05 to 0.00065 M
Homo sapiens: carbonyl reductase (NADPH) (EC 1.1.1.184), CBR1 (P16152). Source: Inhibition of polymorphic human carbonyl reductase 1 (CBR1) by the cardioprotectant flavonoid 7-monohydroxyethyl rutoside (monoHER) (PMID 18449627).
  - Daunorubicin + H+ + NADPH => 13-Dihydrodaunorubicin + NADP+; tissue liver; inhibited by 7-Monohydroxyethylrutoside
  - NADPH + H+ + Daunorubicin => NADP+ + 13-Dihydrodaunorubicin; tissue liver; inhibited by 7-Monohydroxyethylrutoside
  - NADPH + H+ + Daunorubicin => 13-Dihydrodaunorubicin + NADP+; tissue liver; inhibited by 5,7,2-Trihydroxyethylrutoside
  - Daunorubicin + H+ + NADPH => 13-Dihydrodaunorubicin + NADP+; tissue liver; inhibited by 5,7,2-Trihydroxyethylrutoside
  - Daunorubicin + H+ + NADPH => 13-Dihydrodaunorubicin + NADP+; tissue liver; inhibited by Quercetin
  - NADPH + H+ + Daunorubicin => NADP+ + 13-Dihydrodaunorubicin; tissue liver; inhibited by Quercetin
  - NADPH + Daunorubicin + H+ => NADP+ + 13-Dihydrodaunorubicin; tissue liver; inhibited by 7-Monohydroxyethylrutoside; rate law Competitive inhibition; recombinant; pH 7.4, 37 °C; Km(Daunorubicin) 0.0001 M, Vmax 3.017e-06 ± 2.167e-07 mol s^-1 g^-1, concentration(NADPH) 0.0002 M, concentration(Daunorubicin) 0 to 0.0007 M, Ki(7-Monohydroxyethylrutoside) 4.5e-05 ± 1.8e-05 M, concentration(7-Monohydroxyethylrutoside) 2e-05 to 0.0001 M
  - NADPH + H+ + Daunorubicin => NADP+ + 13-Dihydrodaunorubicin; tissue liver; inhibited by 7-Monohydroxyethylrutoside; rate law Uncompetitive inhibition; recombinant; pH 7.4, 37 °C; Ki(7-Monohydroxyethylrutoside) 5e-05 ± 1.5e-05 M, concentration(NADPH) 2.5e-05 to 0.0003 M, Vmax 3.017e-06 ± 2.167e-07 mol s^-1 g^-1, concentration(Daunorubicin) 0.0004 M, concentration(7-Monohydroxyethylrutoside) 2e-05 to 0.0001 M
  - H+ + Daunorubicin + NADPH => NADP+ + 13-Dihydrodaunorubicin; tissue liver; rate law Michaelis-Menten; recombinant; pH 7.4, 37 °C; concentration(NADPH) 0.0002 M, concentration(Daunorubicin) 0 to 0.0007 M, Vmax 3.017e-06 ± 2.167e-07 mol s^-1 g^-1, Km(Daunorubicin) 0.0001 M
  - Daunorubicin + NADPH + H+ => NADP+ + 13-Dihydrodaunorubicin; tissue liver
Homo sapiens: carbonyl reductase (NADPH) (EC 1.1.1.184), CBR1 (P16152). Source: Flavonoids as inhibitors of human carbonyl reductase 1 (PMID 18579125).
  - H+ + Daunorubicin + NADPH => 13-Dihydrodaunorubicin + NADP+; inhibited by Rutin
  - NADPH + Daunorubicin + H+ => NADP+ + 13-Dihydrodaunorubicin; rate law Michaelis-Menten; recombinant; pH 7.4, 37 °C; concentration(unknown compound) 0.2 mg/ml, concentration(NADPH) 0.0002 M, concentration(Daunorubicin) 0 to 0.0003 M, Km(Daunorubicin) 8.81e-05 ± 3.51e-05 M, Vmax 1.597e-06 ± 2.433e-07 mol s^-1 g^-1
  - NADPH + H+ + Daunorubicin => 13-Dihydrodaunorubicin + NADP+; rate law Michaelis-Menten; recombinant; pH 7.4, 37 °C; concentration(unknown compound) 0.005 mg/ml, concentration(Daunorubicin) 5e-05 to 0.0005 M, Vmax 5.817e-05 ± 3.667e-06 mol s^-1 g^-1, concentration(NADPH) 0.0002 M, Km(Daunorubicin) 8.52e-05 ± 2.67e-05 M
  - H+ + Daunorubicin + NADPH => NADP+ + 13-Dihydrodaunorubicin; inhibited by Rutin; rate law Mixed inhibition; recombinant; pH 7.4, 37 °C; concentration(unknown compound) 0.005 mg/ml, Vmax 5.817e-05 ± 3.667e-06 mol s^-1 g^-1, Ki(Rutin) 2.8e-06 ± 1.5e-06 M, Km(Daunorubicin) 8.52e-05 ± 2.67e-05 M, Ki(Rutin) 1.4e-06 ± 1.2e-06 M, concentration(Rutin) 0 to 2e-05 M, concentration(NADPH) 0.0002 M, concentration(Daunorubicin) 5e-05 to 0.0005 M
  - Daunorubicin + NADPH + H+ => 13-Dihydrodaunorubicin + NADP+; inhibited by Quercitrin
  - NADPH + Daunorubicin + H+ => 13-Dihydrodaunorubicin + NADP+; inhibited by Quercetin
  - NADPH + Daunorubicin + H+ => NADP+ + 13-Dihydrodaunorubicin; inhibited by JV-1
  - NADPH + H+ + Daunorubicin => 13-Dihydrodaunorubicin + NADP+; inhibited by JV-2
  - NADPH + Daunorubicin + H+ => NADP+ + 13-Dihydrodaunorubicin; inhibited by Taxifolin
  - NADPH + Daunorubicin + H+ => 13-Dihydrodaunorubicin + NADP+; inhibited by (3R)-5,7,2',3'-Tetrahydroxy-4'-methoxy-5'-prenyl-2,3-dihydroisoflavone
  - NADPH + H+ + Daunorubicin => 13-Dihydrodaunorubicin + NADP+; inhibited by 3,5,3',4'-Tetrahydroxystilbene
  - NADPH + H+ + Daunorubicin => 13-Dihydrodaunorubicin + NADP+; inhibited by YF-Mo1
  - Daunorubicin + H+ + NADPH => NADP+ + 13-Dihydrodaunorubicin; inhibited by YF-Mo3
  - H+ + Daunorubicin + NADPH => 13-Dihydrodaunorubicin + NADP+; inhibited by Rhuschalcone VI
Homo sapiens: carbonyl reductase (NADPH) (EC 1.1.1.184), CBR1 (P16152). Source: Two nonsynonymous single nucleotide polymorphisms of human carbonyl reductase 1 demonstrate reduced in vitro metabolism of daunorubicin and doxorubicin (PMID 19204081).
  - H+ + NADPH + Daunorubicin => NADP+ + 13-Dihydrodaunorubicin; rate law Michaelis-Menten; recombinant; pH 7.4, 37 °C; concentration(Daunorubicin) 0 to 0.0004 M, concentration(NADPH) 0.001 M, Vmax 5.717e-05 ± 4.017e-06 mol s^-1 g^-1, Km(Daunorubicin) 5.1e-05 ± 1.3e-05 M, kcat 1.94 s^-1, kcat/Km(Daunorubicin) 3.78e+04 M^-1 s^-1
  - H+ + Daunorubicin + NADPH => NADP+ + 13-Dihydrodaunorubicin
  - Daunorubicin + NADPH + H+ => NADP+ + 13-Dihydrodaunorubicin
Homo sapiens: carbonyl reductase (NADPH) (EC 1.1.1.184), CBR1 (P16152). Source: Purification and properties of an NADPH-dependent carbonyl reductase from human brain. Relationship to prostaglandin 9-ketoreductase and xenobiotic ketone reductase (PMID 7005231).
  - NADPH + Daunorubicin + H+ => 13-Dihydrodaunorubicin + NADP+; tissue brain; rate law Michaelis-Menten; pH 6.5, 25 °C; Km(Daunorubicin) 0.00013 M, concentration(NADPH) 8e-05 M